Organism: Xanthomonas campestris pv. campestris (strain 8004)

Member: S-adenosylmethionine:tRNA ribosyltransferase-isomerase, gene queA (XC_1735), UniProt Q4UVX3, EC 2.4.99.17
  7-aminomethyl-7-carbaguanosine(34) in tRNA + S-adenosyl-L-methionine = epoxyqueuosine(34) in tRNA + adenine + L-methionine + 2 H(+) [RHEA:32155]
  Location: Cytoplasm
  Evidence for the pathway: by sequence model
Member: NADPH-dependent 7-cyano-7-deazaguanine reductase, gene queF (XC_3857), UniProt Q4UPX6, EC 1.7.1.13
  7-aminomethyl-7-carbaguanine + 2 NADP(+) = 7-cyano-7-carbaguanine + 2 NADPH + 3 H(+) [RHEA:13409]
  Location: Cytoplasm
  Function: Catalyzes the NADPH-dependent reduction of 7-cyano-7-deazaguanine (preQ0) to 7-aminomethyl-7-deazaguanine (preQ1).
  Evidence for the pathway: by sequence model
Member: Queuine tRNA-ribosyltransferase, gene tgt (XC_1736), UniProt Q4UVX2, EC 2.4.2.29
  7-aminomethyl-7-carbaguanine + guanosine(34) in tRNA = 7-aminomethyl-7-carbaguanosine(34) in tRNA + guanine [RHEA:24104]
  Cofactors: Zn(2+)
  Function: Catalyzes the base-exchange of a guanine (G) residue with the queuine precursor 7-aminomethyl-7-deazaguanine (PreQ1) at position 34 (anticodon wobble position) in tRNAs with GU(N) anticodons (tRNA-Asp, -Asn, -His and -Tyr). Catalysis occurs through a double-displacement mechanism. The nucleophile active site attacks the C1' of nucleotide 34 to detach the guanine base from the RNA, forming a covalent enzyme-RNA intermediate. The proton acceptor active site deprotonates the incoming PreQ1, allowing a nucleophilic attack on the C1' of the ribose to form the product. After dissociation, two additional enzymatic reactions on the tRNA convert PreQ1 to queuine (Q), resulting in the hypermodified nucleoside queuosine (7-(((4,5-cis-dihydroxy-2-cyclopenten-1-yl)amino)methyl)-7-deazaguanosine).
  Evidence for the pathway: by sequence model

Pathway: tRNA-queuosine biosynthesis (trna modification) in Xanthomonas campestris pv. campestris (strain 8004).
